4-methylumbelliferone beta-D-glucuronide (Homo sapiens): relations recorded in Comparative Toxicogenomics Database

4-methylumbelliferone beta-D-glucuronide is produced from 4-methylumbelliferone.